CDH23
Organism: Homo sapiens
Protein name: Cadherin-23

Receptors in cell-cell communication lists:
1. DLG4 (MAGUK scaffold protein DLG4): listed by NicheNet v1; predicted